C186 65
organism not stated, Comparative Toxicogenomics Database, MeSH C090291

Interactions in context:
- C186 65 binds to and results in increased activity of F2R protein (PMID 22207716)
